Organism: Homo sapiens

Regulation collected from pathway and interaction resources:
- AR (Androgen receptor) regulates transcription of [this gene product] [HTRIdb; PMID 20610535]

Intercellular roles and location: peripheral, plasma membrane, transmembrane

Target: TLCD1
Identifier: Q96CP7
Protein name: TLC domain-containing protein 1